Arabidopsis thaliana: enzymatic reactions outside pathways, EC 1

Source: AraCyc

Reactions:
- a reduced ferroprotein (Fe II) + dioxygen <=> an oxidized ferroprotein (Fe III) + H2O (EC 1; RXN-6884)
   enzyme: alternative oxidase, encoded by AOX1a (AT3G22370); evidence: PMID 16457775, 15642340, 12215444, 11216842
